RHEA:33491: 2-hydroxyhexacosanoyl-CoA + sphinganine = N-(2-hydroxyhexacosanoyl)-sphinganine + CoA + H(+)

Left side:
- 2-hydroxyhexacosanoyl-CoA [2-hydroxyhexacosanoyl-CoA(4−)]: CHEBI:134414; formula C47H82N7O18P3S, charge -4; SMILES CCCCCCCCCCCCCCCCCCCCCCCCC(O)C(=O)SCCNC(=O)CCNC(=O)[C@H](O)C(C)(C)COP(=O)([O-])OP(=O)([O-])OC[C@H]1O[C@@H](n2cnc3c(N)ncnc32)[C@H](O)[C@@H]1OP(=O)([O-])[O-]
- sphinganine [sphinganine(1+)]: CHEBI:57817; formula C18H40NO2, charge 1; SMILES CCCCCCCCCCCCCCC[C@@H](O)[C@@H]([NH3+])CO
Right side:
- N-(2-hydroxyhexacosanoyl)-sphinganine [N-(2-hydroxyhexacosanoyl)sphinganine]: CHEBI:52372; formula C44H89NO4, charge 0; SMILES CCCCCCCCCCCCCCCCCCCCCCCCC(O)C(=O)N[C@@H](CO)[C@H](O)CCCCCCCCCCCCCCC
- CoA [coenzyme A(4−)]: CHEBI:57287; formula C21H32N7O16P3S, charge -4; SMILES CC(C)(COP(=O)([O-])OP(=O)([O-])OC[C@H]1O[C@@H](n2cnc3c(N)ncnc32)[C@H](O)[C@@H]1OP(=O)([O-])[O-])[C@@H](O)C(=O)NCCC(=O)NCCS
- H(+) [hydron]: CHEBI:15378; formula H, charge 1; SMILES [H+]
Reaction SMILES (left to right): CCCCCCCCCCCCCCCCCCCCCCCCC(O)C(=O)SCCNC(=O)CCNC(=O)[C@H](O)C(C)(C)COP(=O)([O-])OP(=O)([O-])OC[C@H]1O[C@@H](N2C=NC3=C2N=CN=C3N)[C@H](O)[C@@H]1OP(=O)([O-])[O-].CCCCCCCCCCCCCCC[C@@H](O)[C@@H]([NH3+])CO>>CCCCCCCCCCCCCCCCCCCCCCCCC(O)C(=O)N[C@@H](CO)[C@H](O)CCCCCCCCCCCCCCC.CC(C)(COP(=O)([O-])OP(=O)([O-])OC[C@H]1O[C@@H](N2C=NC3=C2N=CN=C3N)[C@H](O)[C@@H]1OP(=O)([O-])[O-])[C@@H](O)C(=O)NCCC(=O)NCCS.[H+]
Status: approved, chemically balanced.
Specific form of: a 2-hydroxy-fatty acyl-CoA + sphinganine = an N-(2-hydroxyacyl)-sphinganine + CoA + H(+) (RHEA:80859)

Literature: PMID:11387200
